Anti-Inflammatory Effect of Auranofin on Palmitic Acid and LPS-Induced Inflammatory Response by Modulating TLR4 and NOX4-Mediated NFKB Signaling Pathway in RAW264.7 Macrophages
Anti-Inflammatory Effect of Auranofin on Palmitic Acid and LPS-Induced Inflammatory Response by Modulating TLR4 and NOX4-Mediated NF-κB Signaling Pathway in RAW264.7 Macrophages. Hyun Hwangbo, et al. Int J Mol Sci. 2021 Jun;22(11):5920. PMC8198732, F8

Graphical summary of the anti-inflammatory effects of auranofin on PA and LPS-stimulated RAW264.7 macrophages.

Candidate Homo sapiens genes, from OCR of the figure and alias matching: IRF6, NOX4, NFKB1, NOS2, ISYNA1, TLR4, CXCL10, CXCL11, CXCL12, CXCL13, CXCL14, CXCL9, PF4, CXCL1, CXCL2, CXCL3, CXCL5, CXCL6, CXCL8, PPBP, TNF, IL13, CCL2, IL6
